Glycoprotein production in cell-free systems
Cell-Free Synthetic Biology: Engineering Beyond the Cell. Jessica G. Perez, et al. Cold Spring Harb Perspect Biol. 2016 Dec;8(12):a023853. PMC5131772, Figure 4

Glycoprotein production in cell-free systems. The Campylobacter jejuni N-glycan biosynthesis pathway, which contains glycosyltransferases and a flippase, is expressed in vivo in Escherichia coli. These enzymes assemble sugar monomers (bacillosamine, N-acetylglucosamine, glucose) onto a lipid anchor (undecaprenyl pyrophosphate) in the membrane to form lipid-linked oligosaccharides (LLOs) (top). Similarly, the C. jejuni oligosaccharyltransferase (OST), PglB, is expressed in vivo in E. coli (bottom). LLOs and PglB are purified and added to the in vitro glycoprotein synthesis reaction. Addition of purified LLOs and PglB to the cell-free protein synthesis (CFPS) reaction results in the synthesis of fully glycosylated AcrA, a C. jejuni glycoprotein ().
